Microbial metabolism in diverse environments (KEGG pathway; reactions matched in BKMS-react) (part 11 of 11)

- maleylacetate reductase (EC 1.3.1.32): 2,3,5-trichloromaleylacetate + NADH = 2,4-dichloro-3-oxohexanedioic acid + NAD+ + Cl-
   note: natural substrates
   ids: KEGG R09137; BRENDA BS258490
- maleylacetate reductase (EC 1.3.1.32): 2,3,5-Trichloromaleylacetate + 2 NADPH + 2 H+ <=> 2,4-Dichloro-3-oxoadipate + 2 NADP+ + Hydrochloric acid
   note: natural substrates
   ids: KEGG R09138
-  (EC 1.3): Benzo[a]pyrene-trans-11,12-dihydrodiol <=> 11,12-Dihydroxybenzo[a]pyrene
   note: benzo[a]pyrene-trans-11,12-dihydrodiol dehydrogenase; natural substrates
   ids: KEGG R09212
- no enzyme assigned: 4,5-Dihydroxypyrene <=> Pyrene-4,5-dione
   note: autooxidation; natural substrates
   ids: KEGG R09239
-  (EC 2.8.2): 1-Hydroxypyrene <=> 1-Pyrenylsulfate
   note: 1-hydroxypyrene sulfotransferase; natural substrates
   ids: KEGG R09181
- no enzyme assigned: Aminohydroquinone + H2O <=> Benzene-1,2,4-triol + Ammonia
   note: three-step reaction; natural substrates
   ids: KEGG R09287
- no enzyme assigned: 4-Aminocatechol + H2O <=> Benzene-1,2,4-triol + Ammonia
   note: three-step reaction; natural substrates
   ids: KEGG R09285
- citryl-CoA lyase (EC 4.1.3.34) [Escherichia coli K-12 citE]: (3S)-citryl-CoA = acetyl-CoA + oxaloacetate
   note: a part of multi-step reaction (see R00352, R01322+R00354); natural substrates
   ids: KEGG R00354; MetaCyc RXN-7929; BRENDA BR3376
- gluconate 2-dehydrogenase (EC 1.1.1.215) [Escherichia coli K-12 ghrB; Bacillus subtilis subsp. subtilis str. 168 yvcT]; 2,5-didehydrogluconate reductase (2-dehydro-L-gulonate-forming) (EC 1.1.1.346) [Escherichia coli K-12 dkgA, dkgB]; phosphogluconate 2-dehydrogenase (EC 1.1.1.43); hydroxypyruvate reductase (EC 1.1.1.81) [Homo sapiens GRHPR; Mus musculus Grhpr; Saccharomyces cerevisiae S288C GOR1; Escherichia coli K-12 ghrA, ghrB; Arabidopsis thaliana HPR2, HPR3]: D-gluconate + NADP+ = 2-dehydro-D-gluconate + NADPH + H+
   note: natural substrates
   ids: KEGG R01739; MetaCyc 1.1.1.215-RXN; SABIO-RK 1847; BRENDA BR29257
- gluconate/galactonate dehydratase (EC 4.2.1.140); gluconate dehydratase (EC 4.2.1.39); xylonate dehydratase (EC 4.2.1.82) [Escherichia coli K-12 yagF, yjhG]; dihydroxy-acid dehydratase (EC 4.2.1.9) [Saccharomyces cerevisiae S288C ILV3; Escherichia coli K-12 ilvD; Arabidopsis thaliana DHAD; Bacillus subtilis subsp. subtilis str. 168 ilvD]: D-gluconate = 2-dehydro-3-deoxy-D-gluconate + H2O
   note: natural substrates
   ids: KEGG R01538; MetaCyc GLUCONATE-DEHYDRATASE-RXN; SABIO-RK 1703; BRENDA BR418
- gluconokinase (EC 2.7.1.12) [Homo sapiens IDNK; Mus musculus Idnk; Saccharomyces cerevisiae S288C YDR248C; Escherichia coli K-12 gntK, idnK; Arabidopsis thaliana At2g16790; Bacillus subtilis subsp. subtilis str. 168 gntK]: ATP + D-gluconate = ADP + 6-phospho-D-gluconate
   note: natural substrates
   ids: KEGG R01737; MetaCyc GLUCONOKIN-RXN; SABIO-RK 1845; BRENDA BR47733
- gluconate 2-dehydrogenase (acceptor) (EC 1.1.99.3): D-gluconate + FAD = 2-dehydro-D-gluconate + FADH2
   note: natural substrates
   ids: KEGG R01741; MetaCyc RXN-14204; BRENDA BS370913
-  (EC 4.2.1): Naphthyl-2-methylene-succinyl-CoA + H2O <=> Naphthyl-2-hydroxymethyl-succinyl CoA
   note: hydratase; natural substrates
   ids: KEGG R06906
- lactaldehyde dehydrogenase (EC 1.2.1.22) [Escherichia coli K-12 aldA]; aldehyde dehydrogenase (NAD+) (EC 1.2.1.3) [Homo sapiens ALDH1A1, ALDH1B1, ALDH3A2, ALDH3B2, ALDH7A1, ALDH9A1, ALDH2; Mus musculus Aldh1a1, Aldh1a7, Aldh1b1, Aldh3a2, Aldh3b2, Aldh3b3, Aldh7a1, Aldh9a1, Aldh2; Saccharomyces cerevisiae S288C ALD2, ALD3, HFD1; Arabidopsis thaliana ALDH22A1, ALDH2B4, ALDH2B7, ALDH2C4, ALDH3F1, ALDH3H1, ALDH3I1, ALDH7B4; Bacillus subtilis subsp. subtilis str. 168 ywdH, aldX, dhaS, aldY]: (S)-lactaldehyde + NAD+ + H2O = (S)-lactate + NADH + H+
   note: natural substrates
   ids: KEGG R01446; MetaCyc LACTALDDEHYDROG-RXN; SABIO-RK 164; BRENDA BR29393
-  (EC 3.7.1): 2-Hydroxy-6-oxo-7-methylocta-2,4-dienoate + H2O <=> 2-Methylpropanoate + 2-Hydroxy-2,4-pentadienoate
   note: CmtE; natural substrates
   ids: KEGG R05364
-  (EC 2.3.1); acetyl-CoA C-acyltransferase (EC 2.3.1.16) [Homo sapiens HADHB, SCP2, ACAA1, ACAA2; Mus musculus Hadhb, Scp2, Acaa1a, Acaa1b, Acaa2; Saccharomyces cerevisiae S288C POT1; Escherichia coli K-12 fadA, fadI; Arabidopsis thaliana KAT1, PED1, KAT5; Bacillus subtilis subsp. subtilis str. 168 fadA]: 3-Oxopimeloyl-CoA + CoA <=> Glutaryl-CoA + Acetyl-CoA
   note: natural substrates
   ids: KEGG R05586; MetaCyc RXN-8032
- 3-hydroxybutyryl-CoA dehydrogenase (EC 1.1.1.157) [Bacillus subtilis subsp. subtilis str. 168 mmgB]; 3-hydroxyacyl-CoA dehydrogenase (EC 1.1.1.35) [Homo sapiens EHHADH, HSD17B10, HADH; Mus musculus Ehhadh, Hsd17b10, Hadh; Escherichia coli K-12 fadB, fadJ; Arabidopsis thaliana AIM1, MFP2; Bacillus subtilis subsp. subtilis str. 168 fadN]: (S)-3-hydroxybutanoyl-CoA + NADP+ = 3-acetoacetyl-CoA + NADPH + H+
   note: natural substrates
   ids: KEGG R01976; MetaCyc 3-HYDROXYBUTYRYL-COA-DEHYDROGENASE-RXN; SABIO-RK 2019; BRENDA BR29222,BS429714
- uroporphyrinogen-III synthase (EC 4.2.1.75) [Homo sapiens UROS; Mus musculus Uros; Saccharomyces cerevisiae S288C HEM4; Escherichia coli K-12 hemD; Arabidopsis thaliana UROS; Bacillus subtilis subsp. subtilis str. 168 hemD]: hydroxymethylbilane = uroporphyrinogen III + H2O
   note: natural substrates
   ids: KEGG R03165; MetaCyc UROGENIIISYN-RXN; BRENDA BR452
- fumarylacetoacetase (EC 3.7.1.2) [Homo sapiens FAH; Mus musculus Fah; Arabidopsis thaliana FAH]: 4-fumarylacetoacetate + H2O = acetoacetate + fumarate
   note: natural substrates
   ids: KEGG R01364; MetaCyc FUMARYLACETOACETASE-RXN; BRENDA BR29548
- 2-hydroxymuconate tautomerase (EC 5.3.2.6) [Bacillus subtilis subsp. subtilis str. 168 ywhB];  (EC 5.3.2.M1): (2Z,4E)-2-hydroxyhexa-2,4-dienedioate = (3E)-2-oxohex-3-enedioate
   note: |FRAME: CPD-13339| spontaneously converts to |FRAME: CPD-8742| in an aqueous solution, but the process is slow (about a 7-min half-life under the experimental conditions) |CITS: [9573204]|.; natural substrates
   ids: KEGG R03966; MetaCyc RXN-12354,RXN-8529; SABIO-RK 3703; BRENDA BR50210,BS419260,BS419261,BS419897
- N-formylmaleamate deformylase (EC 3.5.1.106): N-formylmaleamic acid + H2O = maleamate + formate
   note: natural substrates
   ids: KEGG R09126; MetaCyc RXN-11318; BRENDA BR49200
- hydroxyphenylpyruvate reductase (EC 1.1.1.237) [Escherichia coli K-12 hcxB]; glyoxylate reductase (EC 1.1.1.26) [Saccharomyces cerevisiae S288C GOR1]; L-lactate dehydrogenase (EC 1.1.1.27) [Homo sapiens LDHAL6A, LDHAL6B, LDHA, LDHB, LDHC; Mus musculus Ldha, Ldhb, Ldhc; Bacillus subtilis subsp. subtilis str. 168 ldh]; D-lactate dehydrogenase (EC 1.1.1.28) [Escherichia coli K-12 ldhA]; glycerate dehydrogenase (EC 1.1.1.29) [Arabidopsis thaliana HPR]; L-serine 3-dehydrogenase (NAD+) (EC 1.1.1.387); 2-hydroxy-3-oxopropionate reductase (EC 1.1.1.60) [Escherichia coli K-12 garR, glxR]; glyoxylate reductase (NADP+) (EC 1.1.1.79) [Homo sapiens GRHPR; Mus musculus Grhpr; Saccharomyces cerevisiae S288C GOR1; Escherichia coli K-12 ghrA, ghrB; Arabidopsis thaliana GLYR1, GLYR2, HPR2, HPR3]; hydroxypyruvate reductase (EC 1.1.1.81) [Homo sapiens GRHPR; Mus musculus Grhpr; Saccharomyces cerevisiae S288C GOR1; Escherichia coli K-12 ghrA, ghrB; Arabidopsis thaliana HPR2, HPR3]; oxaloglycolate reductase (decarboxylating) (EC 1.1.1.92): D-glycerate + NAD+ = hydroxypyruvate + NADH + H+
   note: NADP+ (see R01392); natural substrates
   ids: KEGG R01388; MetaCyc GLYCERATE-DEHYDROGENASE-RXN,HYDROXYPYRUVATE-REDUCTASE-RXN_WOP; SABIO-RK 426,9902; BRENDA BR29292,BS188418_WOP
- glycerate 2-kinase (EC 2.7.1.165) [Escherichia coli K-12 garK]: ATP + D-glycerate = ADP + 2-phospho-D-glycerate
   note: natural substrates
   ids: KEGG R08572; MetaCyc GKI-RXN; SABIO-RK 11393; BRENDA BR48991
- 3-hydroxy-2-methylpyridine-4,5-dicarboxylate 4-decarboxylase (EC 4.1.1.51): 3-hydroxy-2-methylpyridine-4,5-dicarboxylate = 3-hydroxy-2-methylpyridine-5-carboxylate + CO2
   note: natural substrates
   ids: KEGG R03461; MetaCyc 4.1.1.51-RXN; BRENDA BR311
- 2-hydroxychromene-2-carboxylate isomerase (EC 5.99.1.4); glutathione transferase (EC 2.5.1.18) [Homo sapiens GSTT2, GSTA1, GSTA2, GSTA3, GSTA4, GSTA5, GSTK1, GSTM1, GSTM2, GSTM3, GSTM4, GSTM5; Mus musculus Gsta1, Gsta2, Gsta3, Gsta4, Gstk1, Gstm1, Gstm2, Gstm3, Gstm4, Gstm5, Gstm6, Gstm7; Saccharomyces cerevisiae S288C GRX1, GRX2, GTT1, GTT2, GTO1, ECM4, GTO3; Escherichia coli K-12 gstA, gstB, yfcF; Arabidopsis thaliana DHAR1, DHAR2, DHAR3, DHAR4, P42769, GSTF2, GSTF3, GSTF4, GSTF5, GSTF6, GSTF7, GSTF8]: 2-hydroxy-2H-chromene-2-carboxylate = (3E)-4-(2-hydroxyphenyl)-2-oxobut-3-enoate
   note: natural substrates
   ids: KEGG R05137; MetaCyc RXNN-386; BRENDA BR49209
- no enzyme assigned: 2,6-Dibromohydroquinone <=> 2-Bromomaleylacetate
   note: unclear reaction; natural substrates
   ids: KEGG R07785
- factor-independent urate hydroxylase (EC 1.7.3.3) [Mus musculus Uox; Arabidopsis thaliana At2g26230; Bacillus subtilis subsp. subtilis str. 168 pucL]: urate + O2 + H2O = 5-hydroxyisourate + H2O2
   note: natural substrates
   ids: KEGG R02106; SABIO-RK 197; BRENDA BR36977
- no enzyme assigned: 1-Formyl-2-indanone + H2O <=> 2-Indanone + CO2 + 2 H+ + 2 e-
   note: natural substrates
   ids: KEGG R05545
-  (EC 1.13.11); 3-carboxyethylcatechol 2,3-dioxygenase (EC 1.13.11.16) [Escherichia coli K-12 mhpB]; catechol 2,3-dioxygenase (EC 1.13.11.2) [Bacillus subtilis subsp. subtilis str. 168 catE]; biphenyl-2,3-diol 1,2-dioxygenase (EC 1.13.11.39); 1,2-dihydroxynaphthalene dioxygenase (EC 1.13.11.56): 3-methylcatechol + O2 = 2-hydroxy-6-oxohepta-2,4-dienoate
   note: natural substrates
   ids: KEGG R04089; MetaCyc CATECHOL-2-3-DIOXYGENASE-RXN; SABIO-RK 3817; BRENDA BS260802,BS422529
- Muconate cycloisomerase (EC 5.5.1.1): 3-Fluoro-cis,cis-muconate = (+)-4-Fluoromuconolactone
   note: natural substrates
   ids: KEGG R08116; BRENDA BS1242
- succinate-semialdehyde dehydrogenase (NAD+) (EC 1.2.1.24) [Homo sapiens ALDH2, ALDH5A1; Mus musculus Aldh2, Aldh5a1; Escherichia coli K-12 puuC; Arabidopsis thaliana ALDH5F1]; salicylaldehyde dehydrogenase (EC 1.2.1.65); 2-formylbenzoate dehydrogenase (EC 1.2.1.78): 2-formylbenzoate + NAD+ + H2O = o-phthalic acid + NADH + H+
   note: natural substrates
   ids: KEGG R05643; MetaCyc RXN-11184; BRENDA BR49162
- methenyltetrahydrofolate cyclohydrolase (EC 3.5.4.9) [Homo sapiens MTHFD1, MTHFD2L, MTHFD2; Mus musculus Mthfd1, Mthfd2l, Mthfd2; Saccharomyces cerevisiae S288C ADE3, MIS1; Escherichia coli K-12 folD; Arabidopsis thaliana FOLD1, FOLD2, FOLD3, FOLD4; Bacillus subtilis subsp. subtilis str. 168 folD]: 5,10-methenyltetrahydrofolate + H2O = 10-formyltetrahydrofolate
   note: natural substrates
   ids: KEGG R01655; MetaCyc METHENYLTHFCYCLOHYDRO-RXN; SABIO-RK 74; BRENDA BR22746
-  (EC 1.3.1): 2,5-Dichloro-2,5-cyclohexadiene-1,4-diol + NAD+ <=> 2,5-Dichlorohydroquinone + NADH + H+
   note: natural substrates
   ids: KEGG R05243
- chlorobenzene dihydrodiol dehydrogenase (EC 1.3.1.119); cis-1,2-dihydrobenzene-1,2-diol dehydrogenase (EC 1.3.1.19): (1R,2R)-3-chlorocyclohexa-3,5-diene-1,2-diol + NAD+ = 3-chlorocatechol + NADH + H+
   note: natural substrates
   ids: KEGG R06857; MetaCyc RXN-9859; BRENDA BR52509
- no enzyme assigned;  (EC 4.2.1): 6-Carboxyhex-2-enoyl-CoA + H2O <=> 3-Hydroxypimeloyl-CoA
   note: natural substrates
   ids: KEGG R05601; MetaCyc RXN-8031
- anthraniloyl-CoA monooxygenase (EC 1.14.13.40): anthraniloyl-CoA + 2 NADPH + 2 H+ + O2 = 2-amino-5-oxocyclohex-1-enecarboxyl-CoA + H2O + 2 NADP+
   note: NADH (see R03998); natural substrates
   ids: KEGG R03999; MetaCyc ANTHRANILOYL-COA-MONOOXYGENASE-RXN; BRENDA BR40418
- anthraniloyl-CoA monooxygenase (EC 1.14.13.40): anthraniloyl-CoA + 2 NADH + 2 H+ + O2 = 2-amino-5-oxocyclohex-1-enecarboxyl-CoA + H2O + 2 NAD+
   note: NADPH (see R03999); natural substrates
   ids: KEGG R03998; MetaCyc ANTHRANILOYL-COA-MONOOXYGENASE-RXN_WOP; BRENDA BR40418_WOP
- no enzyme assigned;  (EC 1.4): Anthraniloyl-CoA + 2 H+ <=> Benzoyl-CoA + Ammonia
   note: natural substrates
   ids: KEGG R05585; MetaCyc AMBENCOATHAUERA-RXN
- 2-hydroxymuconate tautomerase (EC 5.3.2.6) [Bacillus subtilis subsp. subtilis str. 168 ywhB]: 2-Hydroxy-5-methyl-cis,cis-muconate <=> 2-Oxo-5-methyl-cis-muconate
   note: xylH   Ref.: 1. Jounal of bacteriology Vol.177 No5 1196-1201; natural substrates
   ids: KEGG R05389
- 2-hydroxyhexa-2,4-dienoate hydratase (EC 4.2.1.132): 2-Hydroxy-cis-hex-2,4-dienoate + H2O <=> 4-Hydroxy-2-oxohexanoic acid
   note: natural substrates
   ids: KEGG R05864
- 4-chlorophenylacetate 3,4-dioxygenase (EC 1.14.12.9): 4-chlorophenylacetate + NADH + H+ + O2 = 3,4-dihydroxyphenylacetate + chloride + NAD+
   note: natural substrates
   ids: KEGG R03306; MetaCyc 1.14.12.9-RXN; BRENDA BR40438
-  (EC 3.8.1); phenylpyruvate tautomerase (EC 5.3.2.1) [Homo sapiens MIF; Mus musculus Mif]; no enzyme assigned: trans-3-Chloroacrylic acid + H2O <=> Hydrochloric acid + 3-Oxopropanoate
   note: natural substrates
   ids: KEGG R05371; SABIO-RK 4977; BRENDA BS417711
-  (EC 3.8.1); phenylpyruvate tautomerase (EC 5.3.2.1) [Homo sapiens MIF; Mus musculus Mif]; no enzyme assigned: cis-3-Chloroacrylic acid + H2O <=> Hydrochloric acid + 3-Oxopropanoate
   note: natural substrates
   ids: KEGG R05372; SABIO-RK 4978; BRENDA BS416784
- medium-chain acyl-CoA ligase (EC 6.2.1.2) [Homo sapiens ACSM2A, ACSM2B, ACSF2, ACSL3, ACSL6, ACSM1, ACSM3, ACSM4, ACSM5, ACSM6; Mus musculus Acsf2, Acsl3, Acsl6, Acsm1, Acsm2, Acsm3, Acsm4, Acsm5; Arabidopsis thaliana AAE11, AAE7]; benzoate-CoA ligase (EC 6.2.1.25) [Homo sapiens ACSM2A, ACSM2B, ACSM1; Mus musculus Acsm1, Acsm2; Arabidopsis thaliana AAE20]; 4-chlorobenzoate-CoA ligase (EC 6.2.1.33): 4-Chlorobenzoate + CoA + ATP = 4-chlorobenzoyl-CoA + AMP + diphosphate
   note: natural substrates
   ids: KEGG R03932; MetaCyc 6.2.1.33-RXN; SABIO-RK 3673; BRENDA BR86
- aldehyde dehydrogenase [NAD(P)+] (EC 1.2.1.5) [Homo sapiens ALDH3A1, ALDH3B1; Mus musculus Aldh3a1, Aldh3b1; Saccharomyces cerevisiae S288C ALD4]; benzaldehyde dehydrogenase (NADP+) (EC 1.2.1.7) [Homo sapiens ALDH3A1, ALDH3B1; Mus musculus Aldh3a1, Aldh3b1]: 3-hydroxybenzaldehyde + NADP+ + H2O = 3-hydroxybenzoate + NADPH + H+
   note: natural substrates
   ids: KEGG R07666; MetaCyc 3-OH-BENZALDEHYDE-DEHYDROG-NADP+-RXN; BRENDA BS231674
- succinate-semialdehyde dehydrogenase [NAD(P)+] (EC 1.2.1.16) [Saccharomyces cerevisiae S288C UGA2; Escherichia coli K-12 sad]; succinate-semialdehyde dehydrogenase (NAD+) (EC 1.2.1.24) [Homo sapiens ALDH2, ALDH5A1; Mus musculus Aldh2, Aldh5a1; Escherichia coli K-12 puuC; Arabidopsis thaliana ALDH5F1]; benzaldehyde dehydrogenase (NAD+) (EC 1.2.1.28) [Homo sapiens ALDH1A1, ALDH1B1, ALDH3A1, ALDH3B1; Mus musculus Aldh1a1, Aldh1b1, Aldh3a1, Aldh3b1; Bacillus subtilis subsp. subtilis str. 168 yfmT]; aldehyde dehydrogenase (NAD+) (EC 1.2.1.3) [Homo sapiens ALDH1A1, ALDH1B1, ALDH3A2, ALDH3B2, ALDH7A1, ALDH9A1, ALDH2; Mus musculus Aldh1a1, Aldh1a7, Aldh1b1, Aldh3a2, Aldh3b2, Aldh3b3, Aldh7a1, Aldh9a1, Aldh2; Saccharomyces cerevisiae S288C ALD2, ALD3, HFD1; Arabidopsis thaliana ALDH22A1, ALDH2B4, ALDH2B7, ALDH2C4, ALDH3F1, ALDH3H1, ALDH3I1, ALDH7B4; Bacillus subtilis subsp. subtilis str. 168 ywdH, aldX, dhaS, aldY]; 4-hydroxybenzaldehyde dehydrogenase (NAD+) (EC 1.2.1.64) [Saccharomyces cerevisiae S288C HFD1]; salicylaldehyde dehydrogenase (EC 1.2.1.65); vanillin dehydrogenase (EC 1.2.1.67) [Bacillus subtilis subsp. subtilis str. 168 yfmT]; benzaldehyde dehydrogenase (NADP+) (EC 1.2.1.7) [Homo sapiens ALDH3A1, ALDH3B1; Mus musculus Aldh3a1, Aldh3b1]: 3-hydroxybenzaldehyde + NAD+ + H2O = 3-hydroxybenzoate + NADH + H+
   note: natural substrates
   ids: KEGG R07667; SABIO-RK 6943; BRENDA BS189289
-  (EC 4.5.1); Chloromuconate cycloisomerase (EC 5.5.1.7): 3,5-Dichloro-2-methylmuconolactone <=> 3-Chloro-2-methyldienelactone + Hydrochloric acid
   note: natural substrates
   ids: KEGG R09217; MetaCyc RXN-10101
-  (EC 3.1.1); carboxymethylenebutenolidase (EC 3.1.1.45) [Saccharomyces cerevisiae S288C YDL086W; Escherichia coli K-12 ysgA]: 2-Chloro-5-methyl-cis-dienelactone + H2O <=> 2-Chloro-5-methylmaleylacetate
   note: natural substrates
   ids: KEGG R09222; MetaCyc RXN-10106
- carboxymethylenebutenolidase (EC 3.1.1.45) [Saccharomyces cerevisiae S288C YDL086W; Escherichia coli K-12 ysgA]: 5-Fluoromuconolactone + H2O <=> 2-Maleylacetate + Hydrofluoric acid
   note: natural substrates
   ids: KEGG R08120
- 3,4-dihydroxyphthalate decarboxylase (EC 4.1.1.69): 3,4-dihydroxyphthalate = 3,4-dihydroxybenzoate + CO2
   note: natural substrates
   ids: KEGG R01634; MetaCyc 34-DIHYDROXYPHTHALATE-DECARBOXYLASE-RXN; BRENDA BR3362
- carboxymethylenebutenolidase (EC 3.1.1.45) [Saccharomyces cerevisiae S288C YDL086W; Escherichia coli K-12 ysgA]: 2,5-Dichloro-carboxymethylenebut-2-en-4-olide + H2O <=> 2,5-Dichloro-4-oxohex-2-enedioate
   note: tcbE; natural substrates
   ids: KEGG R06835; MetaCyc RXN-9890
-  (EC 4.2.1): 2-Hydroxy-3-methylbenzalpyruvate + H2O <=> 3-Methylsalicylaldehyde + Pyruvate
   note: 2-hydroxy-3-methylbenzalpyruvate hydratase-aldolase; natural substrates
   ids: KEGG R06913
-  (EC 4.2.1): 2-Hydroxy-3-carboxybenzalpyruvate + H2O <=> 3-Formylsalicylic acid + Pyruvate
   note: 2-hydroxy-3-carboxy-benzalpyruvate hydratase-aldolase; natural substrates
   ids: KEGG R06923
-  (EC 4.2.1): 2-Hydroxy-4-hydroxymethylbenzalpyruvate + H2O <=> 4-Hydroxymethylsalicylaldehyde + Pyruvate
   note: 2-hydroxy-4-hydroxymethylbenzalpyruvate hydratase-aldolase; natural substrates
   ids: KEGG R06934
- cis-1,2-dihydrobenzene-1,2-diol dehydrogenase (EC 1.3.1.19): 1,2-Dihydrophthalic acid + NAD+ <=> Phthalate + NADH + H+
   note: natural substrates
   ids: KEGG R07703
-  (EC 1.97.1): 5-Chloro-2-hydroxymuconic semialdehyde + H+ <=> 2-Hydroxymuconate semialdehyde + Cl-
   note: 5-chloro-2-hydroxymuconic semialdehyde dehalogenase; natural substrates
   ids: KEGG R05504
- phthalate 4,5-dioxygenase (EC 1.14.12.7): phthalate + NADH + H+ + O2 = cis-4,5-dihydroxycyclohexa-1(6),2-diene-1,2-dicarboxylate + NAD+
   note: natural substrates
   ids: KEGG R03630; MetaCyc PHTHALATE-45-DIOXYGENASE-RXN; BRENDA BR40440
- nitrilase (EC 3.5.5.1) [Arabidopsis thaliana NIT1, NIT2, NIT3, NIT4]; Arylacetonitrilase (EC 3.5.5.5); Aliphatic nitrilase (EC 3.5.5.7): benzonitrile + 2 H2O = benzoic acid + NH3
   note: natural substrates
   ids: KEGG R05591; BRENDA BS141120
- nitrile hydratase (EC 4.2.1.84): benzonitrile + H2O = benzoic acid amide
   note: natural substrates
   ids: KEGG R05596; BRENDA BS363340
- maleate isomerase (EC 5.2.1.1): Maleate = fumarate
   note: natural substrates
   ids: KEGG R01087; MetaCyc MALEATE-ISOMERASE-RXN; SABIO-RK 1349; BRENDA BR208
-  (EC SPONTANEOUS): 1,6-Dihydroxypyrene <=> Pyrene-1,6-dione
   note: non-enzymatic; natural substrates
   ids: KEGG R09173
-  (EC SPONTANEOUS): 1,8-Dihydroxypyrene <=> Pyrene-1,8-dione
   note: non-enzymatic; natural substrates
   ids: KEGG R09176
- no enzyme assigned;  (EC 4.1.1): 5-Carboxyvanillic acid <=> Vanillate + CO2
   note: 5-carboxyvanillate decarboxylase, ligW; natural substrates
   ids: KEGG R09278; MetaCyc RXN-10897
-  (EC 1.97.1): Vinyl chloride + 2 H+ <=> Ethylene + Hydrochloric acid
   note: vinyl chloride reductive dehalogenase; natural substrates
   ids: KEGG R05498
-  (EC 3.8.1): Trichloroacetate + 2 H2O <=> Oxalate + 3 Hydrochloric acid
   note: DL-2-haloacid dehalogenase; natural substrates
   ids: KEGG R09157
- no enzyme assigned: Trichloroacetate <=> CO2
   note: unclear reaction; natural substrates
   ids: KEGG R09158
- benzene 1,2-dioxygenase (EC 1.14.12.3); toluene dioxygenase (EC 1.14.12.11): benzene + NADH + H+ + O2 = cis-cyclohexa-3,5-diene-1,2-diol + NAD+
   note: natural substrates
   ids: KEGG R03543; MetaCyc BENZENE-12-DIOXYGENASE-RXN; BRENDA BR40443
-  (EC 1.97.1): Monobromobisphenol A <=> Bisphenol A + Hydrobromic acid
   note: 3-monobromobisphenol A reductive dehalogenase; natural substrates
   ids: KEGG R06879
- no enzyme assigned: 2,3-Dihydroxynaphthalene <=> Salicylate
   note: unclear reaction; natural substrates
   ids: KEGG R07695
- no enzyme assigned: 2,4,6-Triaminotoluene <=> 2,4,6-Trihydroxytoluene
   note: unclear reaction; natural substrates
   ids: KEGG R08040
- dissimilatory sulfite reductase (EC 1.8.99.5): 2,4-Diamino-6-hydroxylaminotoluene <=> 2,4,6-Triaminotoluene
   note: dissimilatory sulfite reductase; natural substrates
   ids: KEGG R08035
- no enzyme assigned: 2,6-Diamino-4-nitrotoluene <=> 2,4,6-Triaminotoluene
   note: unclear reaction; natural substrates
   ids: KEGG R08030
-  (EC 3.1.1): 4-Hydroxyphenyl-4-hydroxybenzoate + H2O <=> 4-Hydroxybenzoate + Hydroquinone
   note: 4-hydroxyphenyl-4-hydroxybenzoate hydrolase; natural substrates
   ids: KEGG R09105
-  (EC 1.6): Pyrene-4,5-dione <=> Phenanthrene-4,5-dicarboxylate
   note: quinone oxidase; natural substrates
   ids: KEGG R09218
-  (EC 1.6.5): Pyrene-4,5-dione + NADH + H+ <=> 4,5-Dihydroxypyrene + NAD+
   note: quinone reductase; natural substrates
   ids: KEGG R09219
- dehydrogluconokinase (EC 2.7.1.13); 2-dehydro-3-deoxygluconokinase (EC 2.7.1.45) [Escherichia coli K-12 kdgK; Bacillus subtilis subsp. subtilis str. 168 kdgK]: ATP + 2-dehydro-D-gluconate = ADP + 6-phospho-2-dehydro-D-gluconate
   note: natural substrates
   ids: KEGG R02658; MetaCyc DEHYDOGLUCONOKINASE-RXN; SABIO-RK 2554; BRENDA BR47742
- 2-dehydro-3-deoxyglucono/galactono-kinase (EC 2.7.1.178); 2-dehydro-3-deoxygluconokinase (EC 2.7.1.45) [Escherichia coli K-12 kdgK; Bacillus subtilis subsp. subtilis str. 168 kdgK]; dehydrogluconokinase (EC 2.7.1.13): ATP + 2-dehydro-3-deoxy-D-gluconate = ADP + 2-dehydro-3-deoxy-6-phospho-D-gluconate
   note: natural substrates
   ids: KEGG R01541; MetaCyc DEOXYGLUCONOKIN-RXN; SABIO-RK 1705; BRENDA BR47415
- 2-dehydro-3-deoxy-phosphogluconate aldolase (EC 4.1.2.14) [Escherichia coli K-12 eda; Bacillus subtilis subsp. subtilis str. 168 kdgA]; 2-dehydro-3-deoxyglucarate aldolase (EC 4.1.2.20) [Escherichia coli K-12 garL]; 2-dehydro-3-deoxy-D-gluconate aldolase (EC 4.1.2.51) [Escherichia coli K-12 yagE]; 2-dehydro-3-deoxy-phosphogluconate/2-dehydro-3-deoxy-6-phosphogalactonate aldolase (EC 4.1.2.55): 2-dehydro-3-deoxy-D-gluconate = pyruvate + D-glyceraldehyde
   note: natural substrates
   ids: KEGG R08570; MetaCyc DHDOGALDOL-RXN; SABIO-RK 13633,7075,7705; BRENDA BR50471,BS416127,BS421265
-  (EC 1.1): Naphthyl-2-hydroxymethyl-succinyl CoA <=> Naphthyl-2-oxomethyl-succinyl-CoA + 2 H+
   note: dehydrogenase; natural substrates
   ids: KEGG R06907
- phosphoglycerate mutase (2,3-diphosphoglycerate-dependent) (EC 5.4.2.11) [Homo sapiens PGAM1, PGAM2, PGAM4, BPGM; Mus musculus Pgam1, Pgam2, Bpgm; Saccharomyces cerevisiae S288C GPM1, GPM2, GPM3; Escherichia coli K-12 gpmA; Arabidopsis thaliana gpmA1, gpmA2]; phosphoglycerate mutase (2,3-diphosphoglycerate-independent) (EC 5.4.2.12) [Escherichia coli K-12 gpmI; Arabidopsis thaliana PGM1, PGM2; Bacillus subtilis subsp. subtilis str. 168 gpmI]: 2-phospho-D-glycerate = 3-phospho-D-glycerate
   note: natural substrates
   ids: KEGG R01518; MetaCyc 3PGAREARR-RXN,RXN-15513; SABIO-RK 7641; BRENDA BR17
- phosphopyruvate hydratase (EC 4.2.1.11) [Homo sapiens ENO4, ENO1, ENO3, ENO2; Mus musculus Eno4, Eno1, Eno3, Eno2; Saccharomyces cerevisiae S288C ENO1, ENO2, ERR1, ERR2, ERR3; Escherichia coli K-12 eno; Arabidopsis thaliana ENO1, ENO2, ENO3; Bacillus subtilis subsp. subtilis str. 168 eno]: 2-phospho-D-glycerate = phosphoenolpyruvate + H2O
   note: natural substrates
   ids: KEGG R00658; MetaCyc 2PGADEHYDRAT-RXN; SABIO-RK 8; BRENDA BR3384
- 3-hydroxy-2-methylpyridine-5-carboxylate monooxygenase (EC 1.14.13.242): 3-hydroxy-2-methylpyridine-5-carboxylate + NADPH + H+ + O2 = 2-(acetamidomethylidene)succinate + NADP+
   note: NADH (see R03385); natural substrates
   ids: KEGG R03386; BRENDA BR40442
- 3-hydroxy-2-methylpyridine-5-carboxylate monooxygenase (EC 1.14.13.242): 3-hydroxy-2-methylpyridine-5-carboxylate + NADH + H+ + O2 = 2-(acetamidomethylidene)succinate + NAD+
   note: NADPH (see R03386); natural substrates
   ids: KEGG R03385; SABIO-RK 3189; BRENDA BR40442_WOP
- trans-o-hydroxybenzylidenepyruvate hydratase-aldolase (EC 4.1.2.45): (3E)-4-(2-hydroxyphenyl)-2-oxobut-3-enoate + H2O = salicylaldehyde + pyruvate
   note: natural substrates
   ids: KEGG R05136; MetaCyc RXN-8615; BRENDA BR49207
- maleylacetate reductase (EC 1.3.1.32): 2-bromomaleylacetate + NADH = 2-maleylacetate + NAD+ + Br-
   note: natural substrates
   ids: KEGG R07781; BRENDA BS258491
- hydroxyisourate hydrolase (EC 3.5.2.17) [Mus musculus Urah; Escherichia coli K-12 hiuH; Arabidopsis thaliana TTL; Bacillus subtilis subsp. subtilis str. 168 pucM]: 5-hydroxyisourate + H2O = 5-hydroxy-2-oxo-4-ureido-2,5-dihydro-1H-imidazole-5-carboxylate
   note: natural substrates
   ids: KEGG R06601; SABIO-RK 6176; BRENDA BR48000
-  (EC 1.13.11); catechol 1,2-dioxygenase (EC 1.13.11.1);  (EC 1.13.11.M6): 3-chlorocatechol + O2 = 2-chloro-cis,cis-muconate
   note: natural substrates
   ids: KEGG R06839; MetaCyc RXN-9860; BRENDA BS260574
- catechol 2,3-dioxygenase (EC 1.13.11.2) [Bacillus subtilis subsp. subtilis str. 168 catE]; biphenyl-2,3-diol 1,2-dioxygenase (EC 1.13.11.39): 3-chlorocatechol + O2 = 2-chloro-2-hydroxy-6-oxohexa-2,4-dienoate
   note: natural substrates
   ids: KEGG R07827; BRENDA BS288886,BS288964
- 2-oxo-3-hexenedioate decarboxylase (EC 4.1.1.77): 2-Oxo-5-methyl-cis-muconate <=> 2-Hydroxy-cis-hex-2,4-dienoate + CO2
   note: Ref.: 1. Jounal of bacteriology Vol.177 No5 1196-1201   Ref.:2. J Bacteriol 1989 ;171(11) :6251-6258; natural substrates
   ids: KEGG R05374
- no enzyme assigned;  (EC 4.1.1); (methylthio)acryloyl-CoA hydratase (EC 4.2.1.155): 3-oxopropanoate = acetaldehyde + CO2
   note: malonate semialdehyde decarboxylase   (methylthio)acryloyl-CoA hydratase, the last step of four-step reaction (see R10936, R10945+R10946+R10947+R06973); natural substrates
   ids: KEGG R06973; MetaCyc RXN-16013; BRENDA BR51315
- 4-chlorobenzoyl-CoA dehalogenase (EC 3.8.1.7): 4-chlorobenzoyl-CoA + H2O = 4-hydroxybenzoyl CoA + chloride
   note: natural substrates
   ids: KEGG R04101; MetaCyc 3.8.1.7-RXN; SABIO-RK 3828; BRENDA BR3357
- maleylacetate reductase (EC 1.3.1.32): 2-Chloro-5-methylmaleylacetate + NADH + H+ <=> 5-Methylmaleylacetate + NAD+ + Hydrochloric acid
   note: natural substrates
   ids: KEGG R09223
-  (EC 1.2.1): 3-Methylsalicylaldehyde + NAD+ + H2O <=> 3-Methylsalicylate + NADH + H+
   note: 3-methylsalicylaldehyde dehydrogenase; natural substrates
   ids: KEGG R06914
-  (EC 1.2.1): 4-Hydroxymethylsalicylaldehyde + NAD+ + H2O <=> 4-Hydroxymethylsalicylate + NADH + H+
   note: 4-hydroxymethylsalicyaldehyde dehydrogenase; natural substrates
   ids: KEGG R06935
-  (EC 4.1.1): 2-Hydroxymuconate semialdehyde + CO2 <=> 3-Carboxy-2-hydroxymuconate semialdehyde
   note: 2-hydroxy-3-carboxy-muconic semialdehyde decarboxylase; natural substrates
   ids: KEGG R02763; MetaCyc RXN-15423
- phthalate 4,5-cis-dihydrodiol dehydrogenase (EC 1.3.1.64): cis-4,5-dihydroxycyclohexa-1(6),2-diene-1,2-dicarboxylate + NAD+ = 4,5-dihydroxyphthalate + NADH + H+
   note: natural substrates
   ids: KEGG R05275; MetaCyc 1.3.1.64-RXN; BRENDA BR15885
- no enzyme assigned: 2 Bisphenol A <=> 4-Methyl-2,4-bis-(p-hydroxyphenyl)pent-1-ene
   note: oxidative cleavage and dimerization   possibly intermediate (isopropenylphenol radical); natural substrates
   ids: KEGG R06880
- no enzyme assigned: Bisphenol A <=> 5-Hydroxybisphenol A
   note: unclear reaction; natural substrates
   ids: KEGG R06881
- no enzyme assigned: 2,4,6-Trihydroxytoluene <=> 4-Cresol
   note: unclear reaction; natural substrates
   ids: KEGG R08041
-  (EC 2.3.1): Naphthyl-2-oxomethyl-succinyl-CoA + CoA <=> 2-Naphthoyl-CoA + Succinyl-CoA
   note: thiolase; natural substrates
   ids: KEGG R06908
-  (EC 1.2.1); succinate-semialdehyde dehydrogenase (NAD+) (EC 1.2.1.24) [Homo sapiens ALDH2, ALDH5A1; Mus musculus Aldh2, Aldh5a1; Escherichia coli K-12 puuC; Arabidopsis thaliana ALDH5F1]; benzaldehyde dehydrogenase (NAD+) (EC 1.2.1.28) [Homo sapiens ALDH1A1, ALDH1B1, ALDH3A1, ALDH3B1; Mus musculus Aldh1a1, Aldh1b1, Aldh3a1, Aldh3b1; Bacillus subtilis subsp. subtilis str. 168 yfmT]; aldehyde dehydrogenase (NAD+) (EC 1.2.1.3) [Homo sapiens ALDH1A1, ALDH1B1, ALDH3A2, ALDH3B2, ALDH7A1, ALDH9A1, ALDH2; Mus musculus Aldh1a1, Aldh1a7, Aldh1b1, Aldh3a2, Aldh3b2, Aldh3b3, Aldh7a1, Aldh9a1, Aldh2; Saccharomyces cerevisiae S288C ALD2, ALD3, HFD1; Arabidopsis thaliana ALDH22A1, ALDH2B4, ALDH2B7, ALDH2C4, ALDH3F1, ALDH3H1, ALDH3I1, ALDH7B4; Bacillus subtilis subsp. subtilis str. 168 ywdH, aldX, dhaS, aldY]; 4-hydroxybenzaldehyde dehydrogenase (NAD+) (EC 1.2.1.64) [Saccharomyces cerevisiae S288C HFD1]; salicylaldehyde dehydrogenase (EC 1.2.1.65): salicylaldehyde + NAD+ + H2O = salicylate + NADH + 2 H+
   note: natural substrates
   ids: KEGG R02941; MetaCyc 1.2.1.65-RXN; SABIO-RK 6946; BRENDA BR29421
- 2-oxo-4-hydroxy-4-carboxy-5-ureidoimidazoline decarboxylase (EC 4.1.1.97) [Homo sapiens URAD; Mus musculus Urad; Arabidopsis thaliana TTL; Bacillus subtilis subsp. subtilis str. 168 pucL]: 5-hydroxy-2-oxo-4-ureido-2,5-dihydro-1H-imidazole-5-carboxylate = (S)-allantoin + CO2
   note: natural substrates
   ids: KEGG R06604; BRENDA BR50998
- no enzyme assigned: 5-Hydroxy-2-oxo-4-ureido-2,5-dihydro-1H-imidazole-5-carboxylate + H+ <=> (R)(-)-Allantoin + CO2
   note: unclear reaction; natural substrates
   ids: KEGG R06605
- Chloromuconate cycloisomerase (EC 5.5.1.7): 2-Chloro-cis,cis-muconate <=> trans-4-Carboxymethylenebut-2-en-4-olide + Hydrochloric acid
   note: natural substrates
   ids: KEGG R06840
- maleylacetate reductase (EC 1.3.1.32): 5-Methylmaleylacetate + NADH + H+ <=> 2-Methyl-3-oxoadipate + NAD+
   note: natural substrates
   ids: KEGG R09224
- salicylate 1-monooxygenase (EC 1.14.13.1): 3-methylsalicylate + NADH + O2 = 1,2-dihydroxy-3-methylbenzene + CO2 + NAD+ + H2O
   note: natural substrates
   ids: KEGG R06915; BRENDA BS375824
- 4,5-dihydroxyphthalate decarboxylase (EC 4.1.1.55): 4,5-dihydroxyphthalate = 3,4-dihydroxybenzoate + CO2
   note: natural substrates
   ids: KEGG R01635; MetaCyc 45-DIHYDROXYPHTHALATE-DECARBOXYLASE-RXN; BRENDA BR315
- no enzyme assigned: 5-Hydroxybisphenol A <=> 4,5-Bisphenol-o-quinone
   note: unclear reaction; natural substrates
   ids: KEGG R06882
-  (EC 2.8.3): 2-Naphthoyl-CoA + H2O <=> 2-Naphthoic acid + CoA
   note: 2-naphthoate CoA-transferase; natural substrates
   ids: KEGG R07881
- allantoinase (EC 3.5.2.5) [Saccharomyces cerevisiae S288C DAL1; Escherichia coli K-12 allB; Arabidopsis thaliana ALN; Bacillus subtilis subsp. subtilis str. 168 allB]: (S)-allantoin + H2O = allantoate
   note: natural substrates
   ids: KEGG R02425; MetaCyc ALLANTOINASE-RXN; SABIO-RK 2360; BRENDA BR26107
- no enzyme assigned: 2-Naphthoic acid <=> 5,6,7,8-Tetrahydro-2-naphthoic acid
   note: unclear reaction; natural substrates
   ids: KEGG R06898
- allantoicase (EC 3.5.3.4) [Saccharomyces cerevisiae S288C DAL2]: allantoate + H2O = (S)-ureidoglycolate + urea
   note: natural substrates
   ids: KEGG R02422; MetaCyc ALLANTOICASE-RXN; SABIO-RK 219; BRENDA BR19262,BS381376
- allantoate deiminase (EC 3.5.3.9) [Escherichia coli K-12 allC; Arabidopsis thaliana AAH; Bacillus subtilis subsp. subtilis str. 168 pucF]: allantoate + H2O = (S)-ureidoglycine + NH3 + CO2
   note: natural substrates
   ids: KEGG R02423; MetaCyc ALLANTOATE-DEIMINASE-RXN; BRENDA BR26110
- urease (EC 3.5.1.5) [Arabidopsis thaliana URE; Bacillus subtilis subsp. subtilis str. 168 ureC, ureB, ureA]: urea + H2O = CO2 + 2 NH3
   note: natural substrates
   ids: KEGG R00131; MetaCyc UREASE-RXN; SABIO-RK 289; BRENDA BR22694
- cyanamide hydratase (EC 4.2.1.69) [Homo sapiens CA1, CA2; Mus musculus Ca1, Ca2; Saccharomyces cerevisiae S288C DDI2, DDI3]; nitrile hydratase (EC 4.2.1.84): urea = cyanamide + H2O
   note: natural substrates
   ids: KEGG R00778; MetaCyc CYANAMIDE-HYDRATASE-RXN; SABIO-RK 1129; BRENDA BR3404
- nitrite reductase [NAD(P)H] (EC 1.7.1.4) [Bacillus subtilis subsp. subtilis str. 168 nasD, nasE]; ferredoxin-nitrite reductase (EC 1.7.7.1) [Arabidopsis thaliana NIR1]; assimilatory sulfite reductase (NADPH) (EC 1.8.1.2) [Saccharomyces cerevisiae S288C MET10, MET5; Escherichia coli K-12 cysI, cysJ; Bacillus subtilis subsp. subtilis str. 168 cysI, cysJ]: NH3 + 3 NADP+ + 2 H2O = nitrite + 3 NADPH + 5 H+
   note: NADH (see R00787)   NH3 + H2O <=> NH4OH; natural substrates
   ids: KEGG R00789; MetaCyc RXN0-6377; BRENDA BR36928
- hydroxylamine reductase (NADH) (EC 1.7.1.10); nitrite reductase (NADH) (EC 1.7.1.15) [Escherichia coli K-12 nirB, nirD]; nitrite reductase [NAD(P)H] (EC 1.7.1.4) [Bacillus subtilis subsp. subtilis str. 168 nasD, nasE]: NH3 + 3 NAD+ + 2 H2O = nitrite + 3 NADH + 5 H+
   note: NADPH (see R00789)   NH3 + H2O <=> NH4OH; natural substrates
   ids: KEGG R00787; MetaCyc RXN-13854,RXN0-6377_WOP; BRENDA BR36928_WOP
Gene names in square brackets are Swiss-Prot proteins with that EC number.